cis-1,2-dihydroxy-1,2-dihydrodibenzothiophene:NAD+ oxidoreductase
KEGG reaction R05310

Equation:
cis-1,2-Dihydroxy-1,2-dihydrodibenzothiophene + NAD+ <=> 1,2-Dihydroxydibenzothiophene + NADH + H+

Compounds:
- NAD+ (C00003, C21H28N7O14P2)
- NADH (C00004, C21H29N7O14P2)
- H+ (C00080, H)
- cis-1,2-Dihydroxy-1,2-dihydrodibenzothiophene (C06721, C12H10O2S)
- 1,2-Dihydroxydibenzothiophene (C06722, C12H8O2S)

Substrate-product pairs:
- NAD+ / NADH (RC00001)
- cis-1,2-Dihydroxy-1,2-dihydrodibenzothiophene / 1,2-Dihydroxydibenzothiophene (RC00891)

Enzymes:
- dibenzothiophene dihydrodiol dehydrogenase (EC 1.3.1.60)

Cross-references:
- RHEA: 24191
